MNXR157309: FAD 8

Reaction: dodecanedioyl-CoA + NADH + acetyl-CoA + FADH2 = tetradecanoyl-CoA + FAD + CoA + NAD(+)
Not balanced or not checked.
Compounds:
- dodecanedioyl-CoA (MNXM1092904; chebi:76315), C33H51N7O19P3S, charge -5, SMILES CC(C)(COP(=O)([O-])OP(=O)([O-])OC[C@H]1O[C@@H](N2C=NC3=C2N=CN=C3N)[C@H](O)[C@@H]1OP(=O)([O-])[O-])[C@@H](O)C(=O)NCCC(=O)NCCSC(=O)CCCCCCCCCCC(=O)[O-]
- NADH (MNXM10; chebi:57945), C21H27N7O14P2, charge -2, SMILES NC(=O)C1=CN([C@@H]2O[C@H](COP(=O)([O-])OP(=O)([O-])OC[C@H]3O[C@@H](N4C=NC5=C4N=CN=C5N)[C@H](O)[C@@H]3O)[C@@H](O)[C@H]2O)C=CC1
- acetyl-CoA (MNXM1104266; chebi:57288), C23H34N7O17P3S, charge -4, SMILES CC(=O)SCCNC(=O)CCNC(=O)[C@H](O)C(C)(C)COP(=O)([O-])OP(=O)([O-])OC[C@H]1O[C@@H](N2C=NC3=C2N=CN=C3N)[C@H](O)[C@@H]1OP(=O)([O-])[O-]
- FADH2 (MNXM1105762; chebi:58307), C27H33N9O15P2, charge -2, SMILES CC1=CC2=C(C=C1C)N(C[C@H](O)[C@H](O)[C@H](O)COP(=O)([O-])OP(=O)([O-])OC[C@H]1O[C@@H](N3C=NC4=C3N=CN=C4N)[C@H](O)[C@@H]1O)C1=C(N2)C(=O)NC(=O)N1
- tetradecanoyl-CoA (MNXM1104283; chebi:57385), C35H58N7O17P3S, charge -4, SMILES CCCCCCCCCCCCCC(=O)SCCNC(=O)CCNC(=O)[C@H](O)C(C)(C)COP(=O)([O-])OP(=O)([O-])OC[C@H]1O[C@@H](N2C=NC3=C2N=CN=C3N)[C@H](O)[C@@H]1OP(=O)([O-])[O-]
- FAD (MNXM1364149; chebi:57692), C27H33N9O15P2, charge 0, SMILES CC1=CC2=C(C=C1C)N(C[C@H](O)[C@H](O)[C@H](O)COP(=O)(O)OP(=O)(O)OC[C@H]1O[C@@H](N3C=NC4=C3N=CN=C4N)[C@H](O)[C@@H]1O)C1=NC(=O)NC(=O)C1=N2
- CoA (MNXM727276; chebi:57287), C21H32N7O16P3S, charge -4, SMILES CC(C)(COP(=O)([O-])OP(=O)([O-])OC[C@H]1O[C@@H](N2C=NC3=C2N=CN=C3N)[C@H](O)[C@@H]1OP(=O)([O-])[O-])[C@@H](O)C(=O)NCCC(=O)NCCS
- NAD(+) (MNXM8; chebi:57540), C21H26N7O14P2, charge -1, SMILES NC(=O)C1=CC=C[N+]([C@@H]2O[C@H](COP(=O)([O-])OP(=O)([O-])OC[C@H]3O[C@@H](N4C=NC5=C4N=CN=C5N)[C@H](O)[C@@H]3O)[C@@H](O)[C@H]2O)=C1

The same reaction in each source database:
- BiGG FAD_8 (FAD 8): Acetyl-CoA + Flavin adenine dinucleotide reduced + Nicotinamide adenine dinucleotide - reduced + Dodecanoyl-CoA = Coenzyme A + Flavin adenine dinucleotide oxidized + Nicotinamide adenine dinucleotide + Tetradecanoyl-CoA (n-C14:0CoA)
